Target: TMEM219
Organism: Homo sapiens
Identifier: Q86XT9
Protein name: Insulin-like growth factor-binding protein 3 receptor

Regulation collected from pathway and interaction resources:
- IGFBP3 (Insulin-like growth factor-binding protein 3) acts on TMEM219 [CellChatDB, CellPhoneDB, IntAct; PMID 20353938]
- IL13 (Interleukin-13) acts on TMEM219 [CellTalkDB; PMID 32103204]
- AR (Androgen receptor) regulates transcription of TMEM219 [HTRIdb; PMID 20610535]
- Binding partners, no direction known: IL13RA2 [HINT, IntAct; PMID 27629921, 29427412]

Intercellular roles and location: cell surface, extracellular, plasma membrane, plasma membrane transmembrane, receptor, transmembrane